# MOSC domain-containing protein
KEGG ortholog K07140

[Functional classification]
- KEGG Orthology (KO) > Not Included in Pathway or Brite > Poorly characterized > Function unknown

[Genes in model organisms]
- Escherichia coli K-12 MG1655: ycbX
- Pseudomonas aeruginosa PAO1: PA3022

[Cross-references]
- COG: COG3217
